MNXR195753: S-adenosyl-L-methionine:2-methylpropanal-oxime O-methyltransferase

Reaction: S-adenosyl-L-homocysteine + (1E)-2-methylpropanal O-methyloxime + H(+) = S-adenosyl-L-methionine + (E)-2-methylpropanal oxime
Mass and charge balanced.
EC numbers: 2.1.1.91 (isobutyraldoxime O-methyltransferase)

The same reaction in each source database:
- KEGG R04169 (S-adenosyl-L-methionine:2-methylpropanal-oxime O-methyltransferase): S-Adenosyl-L-methionine + (E)-2-Methylpropanal oxime <=> S-Adenosyl-L-homocysteine + 2-Methylpropanal O-methyloxime
- ModelSEED rxn02910 (S-Adenosyl-L-methionine:2-methylpropanal-oxime O-methyltransferase; R04169): S-Adenosyl-L-methionine + Isobutyraldehyde oxime = S-Adenosyl-homocysteine + H+ + 2-Methylpropanal O-methyloxime
